Relations of Homo sapiens TNNI3K in Comparative Toxicogenomics Database, through Pathway Commons
Gene-to-gene relations here were derived automatically, often by joining two papers through a shared chemical. They need not mean that one gene acts on the other.

TNNI3K is affected by CGP 52608 [PMID 28238834]; Zinc deficiency [PMID 18356318]; aflatoxin B1 [PMID 27153756]; benzo[a]pyrene [PMID 27901495]; cyclosporin A [PMID 25562108]; disodium selenite [PMID 18175754]; doxorubicin [PMID 29803840]; folic acid [PMID 21867686]; methylmercury chloride [PMID 28001369]; silicon dioxide [PMID 25895662]; sodium arsenite [PMID 28589171]; valproic acid [PMID 23179753, 25979313].
TNNI3K is in a complex with RORA.